Experimental Study on the Inhibition of RANKL-Induced Osteoclast Differentiation In Vitro by Metformin Hydrochloride
Experimental Study on the Inhibition of RANKL-Induced Osteoclast Differentiation In Vitro by Metformin Hydrochloride. Zhang Chen, et al. Int J Endocrinol. 2022;2022:6778332. PMC9484974, F6

Graphical abstract. The present study demonstrates that Met inhibited osteoclastogenesis and the expression of osteoclastogenesis-related genes mainly via suppressing the ERK signaling pathway. These findings suggest that Met might be an effective therapy for osteoporosis.

Candidate Homo sapiens genes, from OCR of the figure and alias matching: EPHB2, MAPK1, MAPK3, MAPK11, MAPK12, MAPK13, MAPK14, MAPK8, MAPK9, MAPK10, CRK, AIMP2, GRAP2, AHSA1, POLDIP2, NFATC1
